superpathway of mycolyl-arabinogalactan-peptidoglycan complex biosynthesis

Organisms with evidence: Saccharomyces cerevisiae, Homo sapiens, Arabidopsis thaliana, Bacillus subtilis, Pseudomonas aeruginosa, Escherichia coli str. K-12 substr. MG1655, Mycobacterium tuberculosis H37Rv, Bifidobacterium longum, Lactococcus lactis, Solanum tuberosum, Yersinia enterocolitica (type O:8), Saccharopolyspora spinosa, Haloferax volcanii, Streptomyces antibioticus, Saccharopolyspora erythraea NRRL 2338, Escherichia coli, Streptomyces sp. KCTC 0041BP, Aneurinibacillus thermoaerophilus, Streptomyces venezuelae, Actinoalloteichus caeruleus, Streptomyces argillaceus, Streptomyces ravidus, Streptomyces fradiae, Streptomyces peucetius subsp. caesius, Sulfurisphaera tokodaii, Micromonospora megalomicea, Streptomyces venezuelae ATCC 10712, Streptococcus thermophilus, Aspergillus fumigatus Af293, Bacillus subtilis subsp. subtilis str. 168, Aspergillus nidulans, Aspergillus fumigatus, Saccharolobus shibatae, Halobacterium salinarum NRC-1, Methanocaldococcus jannaschii, Hevea brasiliensis, Penicillium aethiopicum, Methanothermobacter marburgensis str. Marburg, Mentha x piperita, Capsicum annuum, Artemisia annua, Ips pini, Clarkia breweri, Aspergillus stellatus, Mycoplasmoides pneumoniae M129, Mycolicibacterium smegmatis MC2 155, Spinacia oleracea, Bifidobacterium bifidum, Limosilactobacillus fermentum, Giardia duodenalis, Pyrococcus furiosus, Thermotoga maritima, Campylobacter jejuni subsp. jejuni NCTC 11168 = ATCC 700819, Candida albicans, Rattus norvegicus, Drosophila melanogaster, Aedes aegypti
Source: MetaCyc
The source copy stores no step order; order and directions below are inferred from shared metabolites.

Identifier: PWY-6404
Pathway class: Cell Wall Biosynthesis; Glycan Biosynthesis
Sub-pathways: mycolyl-arabinogalactan-peptidoglycan complex biosynthesis; mono-trans, poly-cis decaprenyl phosphate biosynthesis; UDP-N-acetyl-D-glucosamine biosynthesis I; dTDP-beta-L-rhamnose biosynthesis
Linked pathways: isopentenyl diphosphate -> methylerythritol phosphate pathway I; α, α'-trehalose 6-α-mycolate -> mycolate biosynthesis
Expected taxonomic range: Mycobacteriaceae
Key reactions: E,Z-farnesyl diphosphate synthase

Reaction steps:
1. D-glucopyranose 6-phosphate <=> α-D-glucopyranose 1-phosphate (EC 5.4.2.2; PHOSPHOGLUCMUT-RXN)
   enzyme: phosphoglucomutase [Saccharomyces cerevisiae], encoded by PGM2 (YMR105C); inhibited by Li+
   enzyme: phosphoglucomutase [Homo sapiens], encoded by PGM2 (MSTP006)
   enzyme: phosphoglucomutase [Arabidopsis thaliana], encoded by PGM (At5g51820)
   enzyme: phosphoglucomutase [Saccharomyces cerevisiae], encoded by PGM1 (YKL127W)
   enzyme: α-phosphoglucomutase [Bacillus subtilis], encoded by pgcA (BSU09310)
   enzyme: phosphoglucomutase [Pseudomonas aeruginosa], encoded by algC (PA5322); cofactors: Mg2+
   enzyme: α-phosphoglucomutase, gene not recorded (protein StpPGM)
   enzyme: phosphoglucomutase [Homo sapiens], encoded by PGM2 (MSTP006); activated by Mg2+ (allosteric)
   enzyme: phosphoglucomutase [Escherichia coli], encoded by pgm (b0688); cofactors: Mg2+; activated by α-glucose 1,6-bisphosphate, L-cysteine; inhibited by acetyl-CoA (noncompetitive), GTP (noncompetitive), Be2+, p-chloromercuribenzoate, α-glucose 1,6-bisphosphate (competitive), Mn2+, Fe2+, dTDP (noncompetitive), α-D-glucopyranose 1-phosphate (competitive), Cu+, coenzyme A (noncompetitive), Al3+; located in cytosol
   enzyme: phosphoglucomutase [Mycobacterium tuberculosis], encoded by pgmA (I6Y2G3); inhibited by β-D-fructose 2,6-bisphosphate (competitive); located in cytosol
   enzyme: phosphoglucomutase [Homo sapiens], encoded by PGM1 (P36871); cofactors: Mg2+; located in cytoplasm
   enzyme: phosphoglucomutase [Bifidobacterium longum], encoded by pgmA
   enzyme: phosphoglucomutase [Lactococcus lactis], encoded by pgmA
   enzyme: phosphoglucomutase [Solanum tuberosum], encoded by pgm II
   enzyme: phosphoglucomutase [Yersinia enterocolitica (type O:8)], encoded by pgm (A1JQP9)
2. dTTP + α-D-glucopyranose 1-phosphate + H+ => dTDP-α-D-glucose + diphosphate (EC 2.7.7.24; DTDPGLUCOSEPP-RXN)
   enzyme: dTDP-glucose pyrophosphorylase [Escherichia coli], encoded by rffH (b3789); located in cytosol
   enzyme: glucose-1-phosphate thymidylyltransferase [Saccharopolyspora spinosa], encoded by gtt (Q93EK1)
   enzyme: glucose-1-phosphate thymidylyltransferase [Haloferax volcanii], encoded by agl11 (HVO_2057)
   enzyme: glucose-1-phosphate thymidylyltransferase [Streptomyces antibioticus], encoded by oleS (Q9RR29)
   enzyme: glucose-1-phosphate thymidylyltransferase [Saccharopolyspora erythraea], encoded by rfbA (A4FPS2)
   enzyme: glucose-1-phosphate thymidylyltransferase [Escherichia coli], encoded by rmlA (Q6E7F3)
   enzyme: glucose-1-phosphate thymidylyltransferase [Streptomyces sp. KCTC 0041BP], encoded by gerD (Q331R2)
   enzyme: glucose-1-phosphate thymidylyltransferase [Aneurinibacillus thermoaerophilus], encoded by rmlA (Q6T1W3)
   enzyme: glucose-1-phosphate thymidylyltransferase [Streptomyces venezuelae], encoded by desIII (Q9ZGH2), jadQ
   enzyme: glucose-1-phosphate thymidylyltransferase [Actinoalloteichus caeruleus], encoded by novV (Q9L9E6)
   enzyme: dTDP-glucose pyrophosphorylase [Escherichia coli], encoded by rfbA (b2039); cofactors: Mg2+; inhibited by UDP-D-glucose (competitive), diphosphate, dTDP-β-L-rhamnose, dTDP-α-D-glucose; located in cytosol
   enzyme: glucose-1-phosphate thymidylyltransferase, gene not recorded
   enzyme: glucose-1-phosphate thymidylyltransferase [Streptomyces argillaceus], encoded by mtmD (Q194R4)
   enzyme: glucose-1-phosphate thymidylyltransferase [Streptomyces ravidus], encoded by ravd (D1H0J0)
   enzyme: glucose-1-phosphate thymidylyltransferase [Streptomyces fradiae], encoded by tylA1 (Q54143)
   enzyme: glucose-1-phosphate thymidylyltransferase [Streptomyces peucetius subsp. caesius], encoded by dnmL (C6K8M0)
   enzyme: glucose-1-phosphate thymidylyltransferase [Sulfolobus tokodaii], encoded by ST0452 (STK_04520); cofactors: Mg2+
   enzyme: glucose-1-phosphate thymidylyltransferase [Micromonospora megalomicea], encoded by megL
3. dTDP-α-D-glucose => H2O + dTDP-4-dehydro-6-deoxy-α-D-glucopyranose (EC 4.2.1.46; DTDPGLUCDEHYDRAT-RXN)
   enzyme: dTDP-glucose 4,6-dehydratase [Streptomyces sp. KCTC 0041BP], encoded by gerE (Q331R3); cofactors: NAD+
   enzyme: dTDP-glucose 4,6-dehydratase [Escherichia coli], encoded by rmlB (Q6E7F4)
   enzyme: dTDP-glucose 4,6-dehydratase [Aneurinibacillus thermoaerophilus], encoded by rmlB (Q6T1W2)
   enzyme: dTDP-glucose 4,6-dehydratase [Streptomyces venezuelae], encoded by desIV (Q9ZGH3), jadT (Q939Q5)
   enzyme: dTDP-glucose 4,6-dehydratase [Actinoalloteichus caeruleus], encoded by novT (Q9L9E8)
   enzyme: dTDP-glucose 4,6-dehydratase, gene not recorded
   enzyme: dTDP-glucose 4,6-dehydratase [Streptomyces fradiae], encoded by tylA2 (Q54144)
   enzyme: dTDP-glucose 4,6-dehydratase [Escherichia coli], encoded by rfbB (b2041); cofactors: NAD+; inhibited by R'C(R)SH, dTDP-6-deoxy-α-D-glucose (competitive); located in cytosol
   enzyme: dTDP-glucose 4,6-dehydratase [Streptomyces argillaceus], encoded by mtmE (Q194R3)
   enzyme: dTDP-D-glucose 4,6-dehydratase [Streptomyces peucetius subsp. caesius], encoded by dnmM (Q9R5L1); cofactors: NAD+
   enzyme: dTDP-glucose 4,6-dehydratase [Streptomyces ravidus], encoded by ravE (D1H0J1); cofactors: NAD+
   enzyme: dTDP-glucose 4,6-dehydratase [Streptomyces antibioticus], encoded by oleE (Q9RR28)
   enzyme: dTDP-glucose-4,6-dehydratase [Haloferax volcanii], encoded by agl12 (HVO_2059)
   enzyme: dTDP-glucose 4,6-dehydratase [Saccharopolyspora erythraea], encoded by gdh (Q54116); cofactors: NAD+; inhibited by dTTP (competitive), dTDP (competitive)
   enzyme: dTDP-glucose 4,6-dehydratase [Escherichia coli], encoded by rffG (b3788); cofactors: NAD+; located in cytosol
   enzyme: dTDP-glucose 4,6-dehydratase [Saccharopolyspora spinosa], encoded by gdh (Q93EK0); activated by NAD+
   enzyme: dTDP-glucose 4,6-dehydratase [Micromonospora megalomicea], encoded by megM
4. dTDP-4-dehydro-6-deoxy-α-D-glucopyranose => dTDP-4-dehydro-β-L-rhamnose (EC 5.1.3.13; DTDPDEHYDRHAMEPIM-RXN)
   enzyme: dTDP-4-dehydrorhamnose 3,5-epimerase [Escherichia coli], encoded by rfbC (b2038); located in cytosol
   enzyme: dTDP-4-dehydrorhamnose 3,5-epimerase [Streptomyces peucetius subsp. caesius], encoded by dnmU (O33707)
   enzyme: dTDP-4-keto-6-deoxyglucose 3,5-epimerase [Saccharopolyspora spinosa], encoded by epi (Q93EK2)
   enzyme: dTDP-4-dehydro-6-deoxy-glucose-3,5-epimerase [Haloferax volcanii], encoded by agl13 (HVO_2056)
   enzyme: dTDP-α-L-rhamnose synthase [Arabidopsis thaliana], encoded by UER1 (At1g63000)
   enzyme: dTDP-4-dehydro-6-deoxy-α-D-glucose 3,5-epimerase [Actinoalloteichus caeruleus], encoded by novW (Q9L9E5)
5. dTDP-4-dehydro-β-L-rhamnose + NADPH + H+ <=> dTDP-β-L-rhamnose + NADP+ (EC 1.1.1.133; DTDPDEHYRHAMREDUCT-RXN)
   enzyme: dTDP-α-L-rhamnose synthase [Arabidopsis thaliana], encoded by UER1 (At1g63000)
   enzyme: dTDP-4-dehydrorhamnose reductase [Haloferax volcanii], encoded by agl14 (HVO_2058)
   enzyme: dTDP-4-dehydrorhamnose reductase [Saccharopolyspora spinosa], encoded by kre (Q93EJ9)
6. dTDP-β-L-rhamnose + N-acetyl-α-D-glucosaminyl-diphospho-trans,octacis-decaprenol => dTDP + α-L-rhamnopyranosyl-(1→3)-N-acetyl-α-D-glucosaminyl-diphospho-trans,octacis-decaprenol + H+ (EC 2.4.1.289; RXN-11070)
   enzyme: decaprenyl-N-acetyl-α-D-glucosaminyl-pyrophosphate:dTDP-α-L-rhamnose rhamnosyltransferase [Mycobacterium tuberculosis], encoded by wbbL (Rv3265c); cofactors: Mg2+
   follows step 33
7. UDP-α-D-glucose <=> UDP-α-D-galactose (EC 5.1.3.2; UDPGLUCEPIM-RXN)
   enzyme: UDP-glucose-4-epimerase [Streptococcus thermophilus], encoded by galE (P21977)
   enzyme: UDP-galactose 4-epimerase [Homo sapiens], encoded by GALE (Q14376); cofactors: NAD+
   enzyme: UDP-glucose 4-epimerase [Escherichia coli], encoded by galE (b0759); cofactors: NAD+; inhibited by UMP (competitive), UDP-α-D-fucopyranose (competitive), 8-anilinonaphthalenesulfonate (competitive), p-(bromoacetamido)phenyl uridyl pyrophosphate (irreversible), P1-uridyl-P2-phenyl diphosphate (competitive), uridine-5'-diphosphate chloroacetol, uridine-5'-diphosphate bromoacetol, P1-uridyl-P2-methyl diphosphate; located in cytosol
   enzyme: UDP-glucose 4-epimerase [Aspergillus fumigatus], encoded by uge5 (Q4WV46)
   enzyme: UDP-galactose 4-epimerase [Mycobacterium tuberculosis], encoded by galE1 (Rv3634c); cofactors: NAD+; located in cytosol, inner membrane (sensu Actinobacteria)
   enzyme: UDP-galactose 4-epimerase [Bacillus subtilis], encoded by galE (BSU38860)
   enzyme: UDP-D-glucose/UDP-D-galactose 4-epimerase [Arabidopsis thaliana], encoded by UGE1 (At1g12780); cofactors: NAD+; inhibited by NADPH, UDP, UDP-α-D-glucuronate, UDP-L-arabinose, NADH, UDP-N-acetyl-α-D-glucosamine, UDP-α-D-xylose
   enzyme: UDP-galactose 4-epimerase, gene not recorded; cofactors: NAD+; inhibited by NADH (competitive)
   enzyme: UDP-glucose 4-epimerase [Emericella nidulans], encoded by ugeA (C8VAU8); located in cytoplasm
8. UDP-α-D-galactose <=> UDP-α-D-galactofuranose (EC 5.4.99.9; GALPMUT-RXN)
   enzyme: UDP-galactopyranose mutase [Escherichia coli], encoded by glf (b2036); cofactors: FAD; inhibited by UDP-[3-F]galactofuranose (irreversible); located in cytosol
   enzyme: UDP-galactopyranose mutase [Aspergillus fumigatus], encoded by ugmA (Q4W1X2); cofactors: FAD, NAD(P)H
   enzyme: UDP-galactopyranose mutase [Mycobacterium tuberculosis], encoded by glf (Rv3809c); cofactors: FAD
9. α-L-rhamnopyranosyl-(1→3)-N-acetyl-α-D-glucosaminyl-diphospho-trans,octacis-decaprenol + UDP-α-D-galactofuranose => H+ + β-D-galactofuranosyl-(1→4)-α-L-rhamnopyranosyl-(1→3)-N-acetyl-α-D-glucosaminyl-diphospho-trans,octacis-decaprenol + UDP (EC 2.4.1.-; RXN-11072)
   enzyme: rhamnosyl-N-acetyl-glucosaminyl-decaprenyl diphosphate galactofuranosyl transferase [Mycobacterium tuberculosis], encoded by glfT1 (Rv3782)
   follows step 6
10. β-D-galactofuranosyl-(1→4)-α-L-rhamnopyranosyl-(1→3)-N-acetyl-α-D-glucosaminyl-diphospho-trans,octacis-decaprenol + UDP-α-D-galactofuranose => H+ + β-D-galactofuranosyl-(1→5)-β-D-galactofuranosyl-(1→4)-α-L-rhamnopyranosyl-(1→3)-N-acetyl-α-D-glucosaminyl-diphospho-trans,octacis-decaprenol + UDP (EC 2.4.1.-; RXN-11075)
   enzyme: galactofuranosyl-rhamnosyl-N-acetyl-glucosaminyl-decaprenyl diphosphate:UDP-D-galacto-1,4-furanose UDP-galactofuranosyl-(1->5)-transferase [Mycobacterium tuberculosis], encoded by glfT1 (Rv3782)
   follows step 8
11. 28 UDP-α-D-galactofuranose + β-D-galactofuranosyl-(1→5)-β-D-galactofuranosyl-(1→4)-α-L-rhamnopyranosyl-(1→3)-N-acetyl-α-D-glucosaminyl-diphospho-trans,octacis-decaprenol => 28 UDP + [β-D-galactofuranosyl-(1→5)-β-D-galactofuranosyl-(1→6)]14-β-D-galactofuranosyl-(1→5)-β-D-galactofuranosyl-(1→4)--L-rhamnopyranosyl-(1→3)-N-acetyl-α-D-glucosaminyl-diphospho-trans,octacis-decaprenol + 28 H+ (EC 2.4.1.288; RXN-11077)
   enzyme: galactofuran:UDP-D-galacto-1,4-furanose UDP-galactofuranosyl-(1->6)-transferase [Mycobacterium tuberculosis], encoded by glfT2 (Rv3808c)
   follows step 8
12. [β-D-galactofuranosyl-(1→5)-β-D-galactofuranosyl-(1→6)]14-β-D-galactofuranosyl-(1→5)-β-D-galactofuranosyl-(1→4)--L-rhamnopyranosyl-(1→3)-N-acetyl-α-D-glucosaminyl-diphospho-trans,octacis-decaprenol + 3 trans,octacis-decaprenylphospho-β-D-arabinofuranose => mycobacterial arabinogalactan primed with arabinofuran + 3 trans,octacis-decaprenyl phosphate + 3 H+ (EC 2.4.2.46; RXN-11091)
   enzyme: (Galf)30-Rha-GlcNAc-P-P-C50:decaprenyl-phosphoryl-β-D-arabinofuranose arabinofuranosyltransferase [Mycobacterium tuberculosis], encoded by aftA (Rv3792)
   follows step 26
13. prenyl diphosphate <=> isopentenyl diphosphate (EC 5.3.3.2; IPPISOM-RXN)
   enzyme: IPP isomerase [Saccharomyces cerevisiae], encoded by IDI1 (YPL117C); located in cytoplasm
   enzyme: isopentenyl diphosphate isomerase [Arabidopsis thaliana], encoded by IPP2 (At3g02780), IPP1 (At5g16440)
   enzyme: isopentenyl-diphosphate delta-isomerase [Homo sapiens], encoded by IDI1 (Q13907); activated by Mg2+ (allosteric); located in peroxisome
   enzyme: isopentenyl-diphosphate Δ-isomerase [Escherichia coli], encoded by idi (b2889); cofactors: Zn2+, Mg2+; inhibited by bromohydrin of isopentenyl pyrophosphate, iodoacetamide; located in cytosol
   enzyme: isopentenyl-diphosphate delta-isomerase [Homo sapiens], encoded by IDI2 (Q9BXS1); located in peroxisome
   enzyme: isopentenyl-diphosphate δ-isomerase [Sulfolobus shibatae], encoded by fni (J5U23_00185); cofactors: Mg2+, FMN
   enzyme: isopentenyl pyrophosphate isomerase, gene not recorded
   enzyme: IPP isomerase [Halobacterium sp. NRC-1], encoded by idiA (A0A4D6GUU4)
   enzyme: IPP isomerase [Methanocaldococcus jannaschii], encoded by fni (MJ0862)
14. prenyl diphosphate + isopentenyl diphosphate => geranyl diphosphate + diphosphate (EC 2.5.1.1; GPPSYN-RXN)
   enzyme: dimethylallyltransferase [Saccharomyces cerevisiae], encoded by FPP1 (YJL167W); located in cytoplasm
   enzyme: dimethylallyltransferase [Homo sapiens], encoded by FDPS (P14324); cofactors: Mg2+
   enzyme: geranyl pyrophosphate synthase [Hevea brasiliensis], encoded by hbgg (Q94ID7)
   enzyme: geranyl diphosphate synthase [Penicillium aethiopicum], encoded by VrtD (D7PHZ5)
   enzyme: geranylpyrophosphate synthase [Arabidopsis thaliana], encoded by GPPS (At2g34630); located in chloroplast
   enzyme: dimethylallyltranstransferase [Methanothermobacter marburgensis], encoded by idsA (MTBMA_c05390); activated by Mn2+ (allosteric), Mg2+ (allosteric)
   enzyme: geranyl pyrophosphate synthase [Mentha x piperita], encoded by GPPS-lsu (Q9SBR3) + GPPS-ssu (Q9SBR4); inhibited by zoledronate (competitive), pamidronate, minodronate (competitive), alendronate, herbicide 14A, risedronate
   enzyme: geranyl diphosphate synthase, gene not recorded (protein GPPS.SSU + GPPS.LSU)
   enzyme: geranyl diphosphate synthase, gene not recorded (protein stellata-2,6,19-triene synthase); cofactors: Mg2+
   enzyme: geranyl pyrophosphate synthase [Capsicum annuum], encoded by GGPPS (P80042)
   enzyme: dimethylallyltransferase [Homo sapiens], encoded by GGPS1 (O95749)
   enzyme: dimethylallyltranstransferase [Artemisia annua], encoded by FPS1 (CTI12_AA043570)
   enzyme: dimethylallyltranstransferase [Arabidopsis thaliana], encoded by FPS1 (At5g47770)
   enzyme: geranyl diphosphate synthase [Escherichia coli], encoded by ispA (b0421); cofactors: Mg2+; inhibited by iodoacetamide; located in cytosol
   enzyme: geranyl diphosphate synthase [Ips pini], encoded by GPPS (Q58GE8)
   enzyme: geranyl diphosphate synthase [Clarkia breweri], encoded by GPPS.LSU, GPPS.SSU
   enzyme: geranyl diphosphate synthase [Aspergillus stellatus], encoded by Stl-SS
15. geranyl diphosphate + isopentenyl diphosphate => diphosphate + (2Z,6E)-farnesyl diphosphate (EC 2.5.1.68; 2.5.1.68-RXN)
   enzyme: E,Z-farnesyl diphosphate synthase [Mycobacterium tuberculosis], encoded by Rv1086; cofactors: Mg2+
   follows step 13
16. (2Z,6E)-farnesyl diphosphate + 7 isopentenyl diphosphate => mono-trans,octa-cis-decaprenyl diphosphate + 7 diphosphate (EC 2.5.1.86; RXN-11023)
   enzyme: trans,polycis-decaprenyl diphosphate synthase [Mycobacterium tuberculosis], encoded by uppS (Rv2361c); cofactors: Mg2+
   follows step 13
17. mono-trans,octa-cis-decaprenyl diphosphate + H2O => trans,octacis-decaprenyl phosphate + phosphate + H+ (EC 3.6.1.-; RXN-11027)
   enzyme: decaprenyl diphosphate phosphatase [Mycobacterium tuberculosis], encoded by uppP (Rv2136c)
18. mycobacterial arabinogalactan containing linear arabinofuran + 6 trans,octacis-decaprenylphospho-β-D-arabinofuranose => mycobacterial arabinogalactan containing α(1->3) arabinofuran linkages + 6 trans,octacis-decaprenyl phosphate + 6 H+ (EC 2.4.2.47; RXN-11092)
   enzyme: arabinogalactan α(1-->3) arabinofuranosyltransferase [Mycobacterium tuberculosis], encoded by aftC (Rv2673); located in inner membrane (sensu Actinobacteria)
   follows step 26, 27
19. mycobacterial arabinogalactan containing α(1->3) arabinofuran linkages + 12 trans,octacis-decaprenylphospho-β-D-arabinofuranose => mycobacterial arabinogalactan containing extended α(1->3) arabinofuran linkages + 12 trans,octacis-decaprenyl phosphate + 12 H+ (RXN-11094)
   enzyme: arabinogalactan α(1-->3) arabinofuranosyl transferase [Mycobacterium tuberculosis], encoded by embA (MT3901)
   enzyme: arabinogalactan α(1-->3) arabinofuranosyltransferase [Mycobacterium tuberculosis], encoded by embB (Rv3795)
   follows step 26
20. mycobacterial arabinogalactan containing extended α(1->3) arabinofuran linkages + 3 trans,octacis-decaprenylphospho-β-D-arabinofuranose => (Araf)51(Galf)30-Rha-GlcNAc-P-P-C50 + 3 trans,octacis-decaprenyl phosphate + 3 H+ (RXN-21427)
   enzyme: arabinogalactan alpha(1-->3) arabinofuranosyltransferase, gene not recorded
   follows step 26
21. (Araf)51(Galf)30-Rha-GlcNAc-P-P-C50 + 12 trans,octacis-decaprenylphospho-β-D-arabinofuranose => mycobacterial arabinogalactan containing α(1->3) and β(1->2) arabinofuran linkages + 12 trans,octacis-decaprenyl phosphate + 12 H+ (RXN-11093)
   enzyme: arabinogalactan:decaprenyl-phosphoryl-β-D-arabinofuranose β(1-->2) arabinofuranosyltransferase [Mycobacterium tuberculosis], encoded by aftB (Rv3805c)
   follows step 26
22. D-ribose 5-phosphate + ATP <=> H+ + 5-phospho-α-D-ribose 1-diphosphate + AMP (EC 2.7.6.1; PRPPSYN-RXN)
   enzyme: ribose-phosphate pyrophosphokinase [Homo sapiens], encoded by PRPS1 (P60891), PRPS2 (P11908), PRPS1L1 (P21108)
   enzyme: ribose-phosphate pyrophosphokinase [Mycoplasma pneumoniae], encoded by prsA (MPN_073)
   enzyme: ribose-phosphate diphosphokinase [Escherichia coli], encoded by prs (b1207); activated by Mg2+, phosphate; inhibited by AMP (uncompetitive), MgADP (allosteric), Ca2+ (competitive); located in cytosol
23. 5-phospho-α-D-ribose 1-diphosphate + trans,octacis-decaprenyl phosphate + H+ => trans,octacis-decaprenylphospho-β-D-ribofuranose 5-phosphate + diphosphate (EC 2.4.2.45; RXN-11078)
   enzyme: 5-phospho-α-D-ribose-1-diphosphate:decaprenyl-phosphate 5-phosphoribosyltransferase [Mycobacterium tuberculosis], encoded by ubiA (Rv3806c); cofactors: Mg2+; located in inner membrane (sensu Actinobacteria)
   follows step 17, 27, 21, 12, 18, 19, 20
24. trans,octacis-decaprenylphospho-β-D-ribofuranose 5-phosphate + H2O => trans,octacis-decaprenylphospho-β-D-ribofuranose + phosphate (RXN-11079)
   enzyme: decaprenylphosphoryl-5-phosphoribose phosphatase [Mycobacterium tuberculosis], encoded by P9WI53 (Rv3807c); located in inner membrane (sensu Actinobacteria)
25. trans,octacis-decaprenylphospho-β-D-ribofuranose + FAD + H+ => trans,octacis-decaprenylphospho-β-D-erythro-pentofuranosid-2-ulose + FADH2 (EC 1.1.98.3; RXN-11080)
   enzyme: decaprenylphospho-β-D-ribofuranose 2-dehydrogenase [Mycobacterium tuberculosis], encoded by dprE1 (Rv3790); cofactors: FAD
   enzyme: decaprenylphospho-β-D-ribofuranose 2-dehydrogenase [Mycobacterium smegmatis], encoded by dprE1 (MSMEG_6382)
26. trans,octacis-decaprenylphospho-β-D-erythro-pentofuranosid-2-ulose + NADH + H+ => trans,octacis-decaprenylphospho-β-D-arabinofuranose + NAD+ (EC 1.1.1.333; RXN-11081)
   enzyme: decaprenylphospho-β-D-erythro-pentofuranosid-2-ulose 2-reductase [Mycobacterium smegmatis], encoded by dprE2 (MSMEG_6385)
   enzyme: decaprenyl-phosphoryl-2-keto-β-D-erythro-pentofuranose reductase [Mycobacterium tuberculosis], encoded by Rv3791
27. mycobacterial arabinogalactan primed with arabinofuran + 27 trans,octacis-decaprenylphospho-β-D-arabinofuranose => mycobacterial arabinogalactan containing linear arabinofuran + 27 trans,octacis-decaprenyl phosphate + 27 H+ (RXN-11082)
   enzyme: arabinogalactan α(1-->5) arabinofuranosyltransferase [Mycobacterium tuberculosis], encoded by embB (Rv3795), embA (MT3901)
   follows step 12
28. α-D-glucose 6-phosphate <=> β-D-fructofuranose 6-phosphate (EC 5.3.1.9; PGLUCISOM-RXN)
   enzyme: phosphoglucose isomerase [Arabidopsis thaliana], encoded by PGI1 (At4g24620); located in plastid
   enzyme: glucose-6-phosphate isomerase [Escherichia coli], encoded by pgi (b4025); inhibited by phosphoenolpyruvate (competitive), D-gluconate 6-phosphate; located in cytosol
   enzyme: phosphohexose isomerase, gene not recorded; inhibited by Hg2+, Ni2+, Sr2+, Zn2+, Cd2+, D-gluconate 6-phosphate (competitive), D-ribulose 5-phosphate (competitive), D-ribose 5-phosphate (competitive)
   enzyme: glucose-6-phosphate isomerase [Saccharomyces cerevisiae], encoded by PGI1 (YBR196C)
   enzyme: glucose-6-phosphate isomerase, gene not recorded (protein cytosolic glucose-6-phosphate isomerase)
   enzyme: glucose-6-phosphate isomerase [Spinacia oleracea], encoded by GPIS; located in cytoplasm
   enzyme: glucose-6-phosphate isomerase [Bifidobacterium bifidum], encoded by pgi
   enzyme: glucose-6-phosphate isomerase [Sulfolobus tokodaii], encoded by ST0242 (STK_02420)
   enzyme: glucose-6-phosphate isomerase [Lactobacillus fermentum], encoded by fruI (Q83XM3)
   enzyme: glucose-6-phosphate isomerase [Lactococcus lactis], encoded by pgi (LL2168)
   enzyme: glucose-6-phosphate isomerase [Homo sapiens], encoded by GPI (P06744)
   enzyme: glucose-6-phosphate isomerase [Mycoplasma pneumoniae], encoded by pgi (MPN_250); located in cytosol
   enzyme: glucose-6-phosphate isomerase [Giardia intestinalis], encoded by GL50803_9115 (E2RTY6)
   enzyme: glucose-6-phosphate isomerase [Pyrococcus furiosus], encoded by pgiA (PF0196)
   enzyme: glucose-6-phosphate isomerase [Thermotoga maritima], encoded by pgi (TM_1385)
   enzyme: glucose-6-phosphate isomerase [Mycobacterium tuberculosis], encoded by pgi (Rv0946c); located in inner membrane (sensu Actinobacteria), cytosol
29. L-glutamine + β-D-fructofuranose 6-phosphate <=> L-glutamate + D-glucosamine 6-phosphate (EC 2.6.1.16; L-GLN-FRUCT-6-P-AMINOTRANS-RXN)
   enzyme: L-glutamine—D-fructose-6-phosphate aminotransferase [Escherichia coli], encoded by glmS (b3729); inhibited by N-iodoacetylglucosamine 6-phosphate (irreversible), L-glutamate (competitive), 2-deoxy-2-amino glucitol-6-phosphate (competitive), 6-diazo-5-oxo-L-norleucine (competitive), pyridoxal 5'-phosphate (competitive), diethylpyrocarbonate, iodoacetamide (irreversible), pyridoxal 5'-phosphate, glutarate semialdehyde (irreversible), N3-(4-methoxyfumaroyl)-L-2,3-diaminopropanoate (competitive), L-glutamate-5-semialdehyde (competitive), N-3-fumaroyl-L-2,3-diaminopropanoate (competitive); located in cytosol
   enzyme: D-glucosamine-6-phosphate synthase [Campylobacter jejuni], encoded by ptmF (Q0P8S8) + ptmA (Q0P8S6)
   enzyme: glucosamine:fructose-6-phosphate aminotransferase, gene not recorded
   enzyme: glucosamine-6-phosphate synthase [Candida albicans], encoded by GFA1 (CAALFM_C302280CA); inhibited by UDP-N-acetyl-α-D-glucosamine (noncompetitive)
   enzyme: glutamine:fructose-6-phosphate amidotransferase [Rattus norvegicus], encoded by Gfpt1 (P82808); inhibited by UDP-N-acetyl-α-D-glucosamine (competitive), 5,5'-dithio-bis-2-nitrobenzoate, 4,4'-dithiodipyridine (competitive), 6-diazo-5-oxo-L-norleucine (competitive)
   enzyme: glutamine—fructose-6-phosphate transaminase [Sulfolobus tokodaii], encoded by glmS (STK_21860)
   enzyme: glucosamine-fructose-6-phosphate aminotransferase [Drosophila melanogaster], encoded by Gfat1 (Q9Y093); inhibited by UDP-N-acetyl-α-D-glucosamine
   enzyme: glutamine:fructose-6-phosphate amidotransferase [Homo sapiens], encoded by GFPT1 (Q06210); inhibited by GMP, UDP-N-acetyl-D-galactosamine, CMP, dTMP, UMP, N-acetyl-D-glucosamine 6-phosphate, UDP-N-acetyl-α-D-glucosamine (competitive), AMP, D-glucosamine 6-phosphate (competitive)
   enzyme: L-glutamine-D-fructose-6-phosphate aminotransferase [Arabidopsis thaliana], encoded by GFAT
30. D-glucosamine 6-phosphate <=> α-D-glucosamine 1-phosphate (EC 5.4.2.10; 5.4.2.10-RXN)
   enzyme: phosphoglucosamine mutase [Escherichia coli], encoded by glmM (b3176); cofactors: glucosamine 1,6-diphosphate; located in cytosol
   enzyme: phosphoglucosamine mutase [Sulfolobus tokodaii], encoded by ST0242 (STK_02420)
   enzyme: phosphoglucosamine mutase [Campylobacter jejuni], encoded by pgmL (Q0P8K7)
31. acetyl-CoA + α-D-glucosamine 1-phosphate => N-acetyl-α-D-glucosamine 1-phosphate + coenzyme A + H+ (EC 2.3.1.157; 2.3.1.157-RXN)
   enzyme: glucosamine-1-phosphate N-acetyltransferase [Sulfolobus tokodaii], encoded by ST0452 (STK_04520)
   enzyme: glucosamine-1-phosphate acetyltransferase [Escherichia coli], encoded by glmU (b3730); cofactors: Mg2+; inhibited by N-acetyl-D-muramate, 2-nitro-5-thiocyanobenzoate, 5,5'-dithio-bis-2-nitrobenzoate, N-ethylmaleimide, N-acetyl-α-D-glucosamine 1-phosphate (competitive), N-acetyl-α-D-muramate 1-phosphate, iodoacetamide, p-hydroxymercuribenzoate, UDP-N-acetyl-α-D-muramate, dihydro-UDP-N-acetylmuramate; located in cytosol
32. UTP + N-acetyl-α-D-glucosamine 1-phosphate + H+ => UDP-N-acetyl-α-D-glucosamine + diphosphate (EC 2.7.7.23; NAG1P-URIDYLTRANS-RXN)
   enzyme: UDP-N-acetylglucosamine pyrophosphorylase [Saccharomyces cerevisiae], encoded by QRI1 (YDL103C)
   enzyme: UDP-N-acetylglucosamine pyrophosphorylase [Giardia intestinalis], encoded by UAP (Q8MUP8); cofactors: Mg2+; located in cytosol
   enzyme: UDP-N-acetylglucosamine pyrophosphorylase [Aedes aegypti], encoded by Uap (Q6GW02)
   enzyme: UDP-N-acetylglucosamine diphosphorylase [Sulfolobus tokodaii], encoded by ST0452 (STK_04520); cofactors: Mg2+
   enzyme: N-acetylglucosamine-1-phosphate uridyltransferase [Escherichia coli], encoded by glmU (b3730); cofactors: Mg2+; located in cytosol
   enzyme: UDP-N-acetylglucosamine pyrophosphorylase, gene not recorded (protein UDP-N-acetylglucosamine pyrophosphorylase subunit); activated by Zn2+, Ni2+, Co2+, Mg2+, Mn2+, Cu2+, Fe2+
   enzyme: N-acetylglucosamine-1-phosphate uridylyltransferase [Arabidopsis thaliana], encoded by AT2G35020.1 (At2g35020)
33. UDP-N-acetyl-α-D-glucosamine + trans,octacis-decaprenyl phosphate => N-acetyl-α-D-glucosaminyl-diphospho-trans,octacis-decaprenol + UMP (EC 2.7.8.35; RXN-6380)
   enzyme: decaprenol-monophosphate-N-acetylglucosaminyltransferase [Mycobacterium tuberculosis], encoded by rfe (Rv1302)
   follows step 17, 27, 21, 12, 18, 19, 20
34. a mycobacterial arabinogalactan + α, α'-trehalose 6-α-mycolate => a mycolyl-arabinogalactan-peptidoglycan complex + α,α-trehalose (EC 2.3.1.-; RXN1G-1633)
   enzyme: arabinogalactan: trehalose-mono-mycolate mycolyltransferase [Mycobacterium tuberculosis], encoded by fbpB (Rv1886c), fbpC (Rv0129c), fbpA (Rv3804c)

Genes (125): PGM2, PGM, PGM1, pgcA, algC, pgm, pgmA, pgm II, rffH, gtt, agl11, oleS, rfbA, rmlA, gerD, desIII, novV, mtmD, ravd, tylA1, dnmL, ST0452, megL, jadQ, gerE, rmlB, desIV, novT, tylA2, rfbB, jadT, mtmE, dnmM, ravE, oleE, agl12, gdh, rffG, megM, rfbC, dnmU, epi, agl13, UER1, novW, agl14, kre, wbbL, galE, GALE, uge5, galE1, UGE1, ugeA, glf, ugmA, glfT1, glfT2, aftA, IDI1, IPP2, idi, IDI2, fni, IPP1, idiA, FPP1, FDPS, hbgg, VrtD, GPPS, idsA, GPPS-lsu, GPPS-ssu, GGPPS, GGPS1, FPS1, ispA, GPPS.LSU, GPPS.SSU, Stl-SS, Rv1086, uppS, uppP, aftC, embA, embB, aftB, PRPS1, prsA, PRPS2, PRPS1L1, prs, ubiA, P9WI53, dprE1, dprE2, Rv3791, PGI1, pgi, GPIS, ST0242, fruI, GPI, GL50803_9115, pgiA, glmS, ptmF, ptmA, GFA1, Gfpt1, Gfat1, GFPT1, GFAT, glmM, pgmL, glmU, QRI1, UAP, Uap, AT2G35020.1, rfe, fbpB, fbpC, fbpA
